Thapsigargin
Cavia porcellus, Comparative Toxicogenomics Database, MeSH D019284

Thapsigargin results in increased expression of mRNA:
- DDIT3, HSPA5 (PMID 15131590)

Thapsigargin results in increased expression of protein:
- DDIT3, HSPA5 (PMID 15131590)

Thapsigargin results in increased activity of protein:
- XBP1 (PMID 15131590)

Interactions in context:
- Thapsigargin results in increased cleavage of and results in increased activity of and affects the localization of ATF6 protein (PMID 15131590)
- Thapsigargin inhibits the reaction [TAC1 protein results in increased secretion of Adenosine Triphosphate] (PMID 20736509)
